OptFlux repository model iCY1106: genome-scale metabolic model of an organism that the file does not name

The model has 1854 reactions, 1732 metabolites and 1106 genes. Metabolites by compartment: cytoplasm 915, mitochondrion 540, extracellular 219, peroxisome 58.

Subsystems (reactions, genes):
- exchange reaction: 216, 0
- Cytoplasm membrane transport: 141, 107
- Nucleotide Metabolism:Purine metabolism: 110, 54
- Mitochondrial membrane transport: 97, 53
- Cellular Processes:Peroxisome:Carnitine shuttle: 76, 2
- Lipid Metabolism:Fatty acid metabolism: 55, 22
- Xenobiotics Biodegradation and Metabolism: 47, 20
- Lipid Metabolism:Fatty acid biosynthesis: 47, 9
- Lipid Metabolism:Fatty acid elongation: 42, 9
- Lipid Metabolism:Steroid biosynthesis: 38, 23
- Amino Acid Metabolism:Glycine, serine and threonine metabolism: 36, 37
- Lipid Metabolism:Biosynthesis of unsaturated fatty acids: 36, 22
- Amino Acid Metabolism:Cysteine and methionine metabolism: 35, 31
- Amino Acid Metabolism:Arginine and proline metabolism: 30, 33
- Nucleotide Metabolism:Pyrimidine metabolism: 29, 33
- Amino Acid Metabolism:Valine, leucine and isoleucine degradation: 28, 28
- Lipid Metabolism:Glycerophospholipid metabolism: 28, 39
- Xenobiotics Biodegradation and Metabolism:Aminobenzoate degradation: 27, 9
- Lipid Metabolism:Sphingolipid metabolism: 27, 26
- Carbohydrate Metabolism:Glyoxylate and dicarboxylate metabolism: 24, 21
- Amino Acid Metabolism:Alanine, aspartate and glutamate metabolism: 23, 26
- Carbohydrate Metabolism:Glycolysis / Gluconeogenesis: 21, 44
- Carbohydrate Metabolism:Fructose and mannose metabolism: 20, 23
- Metabolism of Cofactors and Vitamins:Folate biosynthesis: 20, 17
- Lipid Metabolism:Glycerolipid metabolism: 20, 27
- Carbohydrate Metabolism:Amino sugar and nucleotide sugar metabolism: 19, 45
- Metabolism of Cofactors and Vitamins:Nicotinate and nicotinamide metabolism: 19, 13
- Lipid Metabolism:alpha-Linolenic acid metabolism: 19, 17
- Carbohydrate Metabolism:Pentose Phosphate Pathway: 17, 18
- Carbohydrate Metabolism:Starch and sucrose metabolism: 17, 23
- Carbohydrate Metabolism:Inositol phosphate metabolism: 17, 22
- Metabolism of Cofactors and Vitamins:Porphyrin and chlorophyll metabolism: 17, 19
- Carbohydrate Metabolism:Pyruvate metabolism: 14, 15
- Carbohydrate Metabolism:Citrate cycle (TCA cycle): 14, 30
- Amino Acid Metabolism:Valine, leucine and isoleucine biosynthesis: 14, 8
- Amino Acid Metabolism:Phenylalanine, tyrosine and tryptophan biosynthesis: 14, 15
- Carbohydrate Metabolism:Propanoate metabolism: 13, 8
- Amino Acid Metabolism:Histidine metabolism: 13, 10
- Metabolism of Terpenoids and Polyketides:Terpenoid backbone biosynthesis: 13, 13
- Carbohydrate Metabolism:Galactose metabolism: 12, 13
- Energy Metabolism:Methane metabolism: 12, 11
- Metabolism of Cofactors and Vitamins:Thiamine metabolism: 12, 4
- Metabolism of Cofactors and Vitamins:Riboflavin metabolism: 12, 13
- Lipid Metabolism:Arachidonic acid metabolism: 12, 6
- Amino Acid Metabolism:Tyrosine metabolism: 11, 14
- Metabolism of Cofactors and Vitamins:Ubiquinone and other terpenoid-quinone biosynthesis: 11, 7
- Carbohydrate Metabolism:Butanoate metabolism: 10, 14
- Energy Metabolism:Nitrogen metabolism: 10, 12
- Carbohydrate Metabolism:Pentose and glucuronate interconversions: 9, 7
- Amino Acid Metabolism:Lysine degradation: 9, 17
- Amino Acid Metabolism:Tryptophan metabolism: 9, 10
- Energy Metabolism:Sulfur metabolism: 9, 8
- Metabolism of Cofactors and Vitamins:Pantothenate and CoA biosynthesis: 9, 10
- Metabolism of Cofactors and Vitamins:Biotin metabolism: 9, 11
- Lipid Metabolism:Fatty acid biosynthesis (Formation of saturated cytosolic fatty acids (Even numbers): 9, 2
- Amino Acid Metabolism:Lysine biosynthesis: 8, 7
- Metabolism of other amino acids:D-Arginine and D-ornithine metabolism: 8, 2
- Metabolism of Other Amino Acids:Glutathione metabolism: 8, 11
- Metabolism of Cofactors and Vitamins:One carbon pool by folate: 8, 8
- Metabolism of terpenoids and polyketides:Limonene and pinene degradation: 8, 5
- Peroxisomal trasnport: 8, 2
- Metabolism of Other Amino Acids:beta-Alanine metabolism: 7, 8
- Energy metabolism:Oxidative phosphorylation: 7, 66
- Metabolism of Cofactors and Vitamins:Lipoic acid metabolism: 7, 3
- Glycan Biosynthesis and Metabolism:N-Glycan biosynthesis: 6, 10
- Energy Metabolism: 5, 4
- Amino Acid Metabolism:Phenylalanine metabolism: 5, 11
- Energy Metabolism:Oxidative phosphorylation: 5, 7
- Metabolism of Cofactors and Vitamins:Vitamin B6 metabolism: 5, 5
- Carbohydrate Metabolism:Ascorbate and aldarate metabolism: 4, 6
- Energy metabolism: 4, 8
- Xenobiotics Biodegradation and Metabolism:Chlorocyclohexane and chlorobenzene degradation: 4, 1
- Lipid Metabolism:Fatty acid metabolism(mufa): 4, 11
- Lipid Metabolism:Primary bile acid biosynthesis: 4, 3
- Lipid Metabolism: 4, 4
- Metabolism of Other Amino Acids:Taurine and hypotaurine metabolism: 3, 5
- Amino Acid Metabolism: 3, 3
- Metabolism of Cofactors and Vitamins:Folate biosynthesis (Gluconic acid/Gluconate metabolism): 3, 4
- Metabolism of Terpenoids and Polyketides:Sesquiterpenoid and triterpenoid biosynthesis: 3, 3
- Metabolism of terpenoids and polyketides:Carotenoid biosynthesis: 3, 3
- Biosynthesis of other secondary metabolites:Phenylpropanoid biosynthesis: 3, 3
- Xenobiotics Biodegradation and Metabolism:Benzoate degradation: 3, 3
- Xenobiotics Biodegradation and Metabolism:Atrazine degradation: 3, 1
- Lipid Metabolism:Glycerophospholipid metabolism (Cardiolipin): 3, 3
- Lipid Metabolism:Linoleic acid metabolism: 3, 8
- Amino Acid Metabolism:Phenylalanine, tyrosine and tryptophan biosynthesis (Aromatic amino acids): 2, 1
- Amino Acid Metabolism:Lysine biosynthesis:Lysine degradation: 2, 3
- Metabolism of other amino acids:Phosphonate and phosphinate metabolism: 2, 2
- Metabolism of Other Amino Acids:Selenocompound metabolism: 2, 3
- Biosynthesis of other secondary metabolites:Tropane, piperidine and pyridine alkaloid biosynthesis: 2, 5
- Biosynthesis of other secondary metabolites:Penicillin and cephalosporin biosynthesis: 2, 2
- Xenobiotics Biodegradation and Metabolism:Bisphenol degradation: 2, 5
- Lipid Metabolism:Steroid biosynthesis (Biosynthesis of Zymosterol and Ergosterol): 2, 1
- Lipid Metabolism:Glycerolipid metabolism:Glycerophospholipid metabolism: 2, 4
- lipid metabolism:Glycerophospholipid metabolism: 2, 7
- Carbohydrate Metabolism:EMP Pathway: 1, 1
- Carbohydrate Metabolism:Amino sugar and nucleotide sugar metabolism (Chitin hydrolysis): 1, 5
- Carbohydrate Metabolism:Pentose phosphate pathway: 1, 1
- Carbohydrate Metabolism:Pentose and glucuronate interconversions (Ribose): 1, 1
- Carbohydrate Metabolism:Citrate cycle: 1, 1
- Carbohydrate Metabolism: 1, 1
- Metabolism of Other Amino Acids:Cyanoamino acid metabolism: 1, 1
- Amino acid metabolism:Glutamate and glutamine metabolism: 1, 2
- Amino Acid Metabolism/Metabolism of terpenoids and polyketides: 1, 1
- Amino Acid Metabolism:Arginine and proline metabolism (Ornithine cycle): 1, 1
- Amino acid metabolism:cysteine and methionine metabolism: 1, 0
- Amino Acid Metabolism:Arginine and proline metabolism:Alanine, aspartate and glutamate metabolism: 1, 1
- Metabolism of other amino acids:D-Alanine metabolism: 1, 2
- Metabolism of Other Amino Acids:Glutathione metabolism (Cysteine degradation): 1, 1
- Metabolism of Cofactors and Vitamins:Vitamin B7 metabolism: 1, 1
- Metabolism of Cofactors and Vitamins:Vitamin B8 metabolism: 1, 1
- Metabolism of Cofactors and Vitamins:Vitamin B9 metabolism: 1, 1
- Metabolism of Cofactors and Vitamins:Vitamin B11 metabolism: 1, 1
- Metabolism of Cofactors and Vitamins:Vitamin B12 metabolism: 1, 1
- Metabolism of Cofactors and Vitamins:Vitamin B13 metabolism: 1, 1
- Metabolism of Cofactors and Vitamins:Vitamin B14 metabolism: 1, 1
- Ubiquinone and other terpenoid-quinone biosynthesis: 1, 1
- Glycan biosynthesis and metabolism: 1, 2
- Glycan Biosynthesis and Metabolism:Glycosylphosphatidylinositol(GPI)-anchor biosynthesis: 1, 1
- Metabolism of terpenoids and polyketides:Zeatin biosynthesis: 1, 3
- Metabolism of terpenoids and polyketides:Geraniol degradation: 1, 1
- Biosynthesis of other secondary metabolites:Stilbenoid, diarylheptanoid and gingerol biosynthesis: 1, 3
- Biosynthesis of other secondary metabolites:Indole alkaloid biosynthesis: 1, 1
- Biosynthesis of other secondary metabolites:Caffeine metabolism: 1, 2
- Biosynthesis of other secondary metabolites:Betalain biosynthesis: 1, 1
- Biosynthesis of other secondary metabolites:Streptomycin biosynthesis: 1, 1
- Xenobiotics Biodegradation and Metabolism:Fluorobenzoate degradation: 1, 1
- Xenobiotics Biodegradation and Metabolism:Caprolactam degradation: 1, 5
- Lipid Metabolism:Steroid biosynthesis (Ergosterol esters metabolism): 1, 1
- Lipid Metabolism (Phospholipid metabolism): 1, 0
- Lipid Metabolism:Phospholipid metabolism: 1, 4
- Lipid Metabolism (Phospholipid degradation): 1, 2
- lipid metabolism:Glycerolipid metabolism: 1, 1
- Biomass fraction: 1, 0

Biomass reaction Biomass fraction: 71.4 adenosine 5'-triphosphate + 71.4 water + 0.0137 adenosine 5'-monophosphate + 0.071 gdp-mannose + 0.342 1,3-beta-d-glucan + 0.0994 1,4-alpha-d-glucan + 0.1022 chitin + 0.1616 l-glutamine + 0.1968 l-glutamate + 0.3034 l-serine + 0.208 glycine + 0.0146 1,2-Diacyl-sn-glycerol + 0.0158 cytidine-5'-monophosphate + 0.1836 l-aspartate + 0.1181 l-asparagine + 0.2801 L-alanine + 0.1848 l-arginine + 0.1967 l-threonine + 0.0092 phosphatidylserine + 0.038398 choline + 0.038 l-cysteine + 0.07908 L-methionine + 0.2837 l-leucine + 0.1485 l-isoleucine + 0.0958 l-valine + 0.1611 l-lysine + 0.1868 l-proline + 0.0921 l-histidine + 0.0861 l-tyrosine + 0.111 l-phenylalanine + 0.03588 l-tryptophan + 0.083928 (r)-pantothenate + 0.01626 phosphatidylethanolamine + 0.0019 deoxythymidine 5'-phosphate + 0.015 guanosine 5'-phosphate + 0.0118 uridine 5'-monophosphate + 0.0019 2'-deoxyadenosine 5'-phosphate + 0.0021 2'-deoxyguanosine 5'-phosphate + 0.0021 2'-deoxycytidine 5'-monophosphate + 0.040761 vitamin b2;riboflavin + 0.014777 pyridoxine + 0.425638 nicotinate + 0.0034 Palmitic acid + 0.00213 octadecanoate + 3.4e-06 Icosanoic acid + 0.00058 Docosanoic acid + 0.00047 c240 + 0.3381 triacylglycerol + 0.0028 octadecenoate + 0.0007 linoleate + 0.0003 gamma-Linolenic acid + 0.00041 Icosadienoic acid + 0.00205 arachidonic acid + 0.0254 phosphatidylcholine => 71.4 H+ + 71.4 adenosine 5'-diphosphate + 71.4 orthophosphate